Pathway figure: Mechanism of mutp53 in ferroptosis
Paper: Mutant p53 in cancer: from molecular mechanism to therapeutic modulation. Xiaohua Chen, et al. Cell Death Dis. 2022 Nov;13(11):974. PMC9674619, F4
Text mining of the figure suggests these Homo sapiens genes: SLC7A11, SLC3A2, GPX4, GLS2, ELAVL1, LINC00336, CBS, PTGS2, USP7, SAT1, BRD7, ALOX12, SLC25A28, DPP4, NOX1, CDKN1A

Caption: p53 can regulate the ferroptosis pathway through diverse mechanisms. In most cases, p53 promotes ferroptosis. However, in certain circumstances, p53 can inhibit the onset of ferroptosis.
